SynGO synapse annotation of Pdyn
GO-CAM causal activity model. Organism: Rattus norvegicus.
Rationale: Dynorphins are agonists of the kappa-opioid receptors. The pro-peptide, called Proenkephalin-B or Preprodynorphin is cleaved into 9 hormone-like peptides, one of which is Dynorphin A (1-8). The paper presents pre-embedding immunoperoxidase-based electron microscopy analysis and shows that Dynorphin A (1-8) is a presynaptic peptide associates with the rims of small SVs (Figure 4-6, very clear in figure 6b) and with the core of large-dense core vesicles.. Experimental description: 'Four adult male Sprague-Dawley rats (Taconic Farms, NJ; 200-250 g) were deeply anesthetized with sodium'
Gene products: Pdyn

Annotated activities:
1. activity of Pdyn [PMID 7911809]
   occurs in: synaptic vesicle (part of striatum) [PMID 7911809]